Curated chemical-gene interactions, Comparative Toxicogenomics Database
Organism: Homo sapiens

The compound results in increased expression of mRNA:
- HMOX1 (PMID 17225922)

Compound: polysorbate 40 (MeSH C068430)
